Proposed IL-1Beta-induced promatrilysin expression signaling model
Interleukin-1β-Induced Promatrilysin Expression is Mediated by NFκB-Regulated Synthesis of Interleukin-6 in the Prostate Carcinoma Cell Line, LNCaP. Mimi Suzanne Maliner-Stratton, et al. Neoplasia. 2001 Nov;3(6):509-520. PMC1506568, F8

Proposed IL-1β-induced promatrilysin expression signaling model. IL-1β-induced promatrilysin expression is mediated by synthesis of IL-6 through a NFκB-dependent pathway. In this model, IL-1β ligand binding to its receptor initiates the signaling cascade that results in degradation of IκB allowing nuclear translocation of the active NFκB heterodimer. Once in the nucleus, NFκB binds cis elements and induces transcription of IL-6 and other downstream effectors, which, in turn, result in transcription of the matrilysin gene. IL-6-mediated promatrilysin expression may be mediated through both autocrine and paracrine pathways depending on whether the IL-6 binds to the IL-6 receptor on the cell from which it was secreted or binds the IL-6 receptor on a neighboring cell that could be of a different type. STAT3 is activated in response to IL-6, and dominant negative STAT3 inhibits IL-6-mediated promatrilysin expression to baseline levels, which strongly indicates that STAT3 is involved in transcriptional regulation of IL-1β- and IL-6-induced promatrilysin expression.
